EC 3.6.5.3: protein-synthesizing GTPase (BRENDA) (part 1 of 6)
Reaction: GTP + H2O = GDP + phosphate
Class: Hydrolases > Acting on acid anhydrides > Acting on GTP to facilitate cellular and subcellular movement
Synonyms: aEF-1alpha, aIF2, aIF2 GTPase, aIF2B, aIF5B, archaeal initiation factor 2, archaeal initiation factor 2C, archaeal translation initiation factor 2, Bst-IF2, chloroplast elongation factor G, EC 3.6.1.48, Ec-L10, Ec-L11, Ec-L12, Eco-IF2, eEF1A, EF 1 alpha, EF-1alpha, EF-1beta, EF-2, EF-G, EF-G GTPase, EF-G1, EF-G1mt, EF-like GTPase, EF-Tu, EF-Tumt, EF4, EFL, eIEF2, eIF 2, eIF2, eIF2A, eIF2alpha, eIF2B, eIF5, eIF5B, elongation factor, elongation factor (EF), elongation factor 1 alpha, elongation factor 1alpha, elongation factor 2, elongation factor 4, elongation factor G, elongation factor Tu, elongation factor-1alpha, elongation factor-1beta, elongation factor-2, eukaryotic elongation factor one alpha, eukaryotic initiation factor 2, eukaryotic initiation factor 2A, eukaryotic initiation factor 5B, eukaryotic translation initiation factor 2, GTP phosphohydrolase, GTPase, GTPase aIF5B, GTPase HflX, GTPase-activating protein, guanine triphosphatase, guanine-nucleotide-exchange factor of eIF2, guanosine 5'-triphosphatase, guanosine triphosphatase, HflX, HflX GTPase, IF1, IF2, IF2 GTPase, IF3, initiation factor (IF), initiation factor 2, initiation factor 3, initiation factor aIF5B, initiation factor-2, L10, L11, L12, LepA, mitochondrial elongation factor G, mitochondrial initiation factor 2, peptide-release or termination factor, protein-synthesizing GTPase, protein-sythesizing GTPase, RF3, ribosomal GTPase, ribosome-dependent GTPase, SelB, selenocysteine tRNA-specific elongation factor, signal recognition particle GTPase Ffh, SRP GTPase Ffh, SsEF-1alpha, SsEF-2, SsGBP, SSO0269, SSO0412, SSO1050, SSO2381, SsoHflX, translation factor aIF2/5B, translation initiation factor 2, translation initiation factor 2 gamma, translation initiation factor eIF5, translation initiation factor IF1, translation initiation factor IF2, translation termination factor eRF3, translational initiation factor 2, Tt-L11, ymIF2
KEGG pathways: Purine metabolism

Uritani, M.; Miyazaki, M. Characterization of the ATPase and GTPase activities of elongation factor (EF-3) purified from yeasts (1988), J. Biochem., 103, 522-530.
Organisms: Saccharomyces pastorianus, Saccharomyces pastorianus EF-3, Schizosaccharomyces pombe, Schizosaccharomyces pombe EF-3
Protein: EF-3 [Saccharomyces pastorianus, Saccharomyces pastorianus EF-3, Schizosaccharomyces pombe, Schizosaccharomyces pombe EF-3]
Natural substrates and products: ATP + H2O -> ADP + phosphate [Saccharomyces pastorianus, Schizosaccharomyces pombe, Saccharomyces pastorianus EF-3, Schizosaccharomyces pombe EF-3]; GTP + H2O -> GDP + phosphate [Saccharomyces pastorianus, Schizosaccharomyces pombe, Saccharomyces pastorianus EF-3, Schizosaccharomyces pombe EF-3]
Inhibitors (-): Adenyl-5'-yl imidodiphosphate [Saccharomyces pastorianus, Schizosaccharomyces pombe]; Fusidic acid [Saccharomyces pastorianus, Schizosaccharomyces pombe]; guanyl-5'-yl imidodiphosphate [Saccharomyces pastorianus, Schizosaccharomyces pombe]; N-ethylmaleimide [Saccharomyces pastorianus, Schizosaccharomyces pombe]; purine and pyrimidine nucleotides [Saccharomyces pastorianus, Schizosaccharomyces pombe]; vanadate [Saccharomyces pastorianus, Schizosaccharomyces pombe]
KM: 0.12 mM for ATP [Saccharomyces pastorianus]; 0.2 mM for ATP [Schizosaccharomyces pombe]
Subunits: tetramer (1 * 37000 + 1 * 40000 + 1 * 42000 + 1 * 52000, SDS-PAGE) [Schizosaccharomyces pombe]
Molecular weight: 37000 Da (1 * 37000 + 1 * 40000 + 1 * 42000 + 1 * 52000, SDS-PAGE) [Schizosaccharomyces pombe]; 40000 Da (1 * 37000 + 1 * 40000 + 1 * 42000 + 1 * 52000, SDS-PAGE) [Schizosaccharomyces pombe]; 42000 Da (1 * 37000 + 1 * 40000 + 1 * 42000 + 1 * 52000, SDS-PAGE) [Schizosaccharomyces pombe]; 52000 Da (1 * 37000 + 1 * 40000 + 1 * 42000 + 1 * 52000, SDS-PAGE) [Schizosaccharomyces pombe]; 120000 Da (SDS-PAGE) [Schizosaccharomyces pombe]; 125000 Da (SDS-PAGE) [Saccharomyces pastorianus]
pH optimum: 8.5 [Saccharomyces pastorianus, Schizosaccharomyces pombe]
Application: medicine (polyphenylalanine synthesis) [Saccharomyces pastorianus, Schizosaccharomyces pombe]

Shaikhin, S.M.; Smailov, S.K.; Lee, A.V.; kozhanov, E.V.; Iskakov, B.K. Interaction of wheat germ translation initiation factor 2 with GDP and GTP (1992), Biochimie, 74, 447-454.
Organisms: Triticum aestivum
Protein: wheat germ translation factor 2 (WgeIF-2)
Natural substrates and products: GDP + H2O -> ?; GTP + H2O -> GDP + phosphate
Molecular weight: 150000 Da (gel filtration)
Application: medicine (polypeptide chain synthesis)

Kisselev, L.L.; Frolova, L.Y. Termination of translation in eukaryotes (1995), Biochem. Cell Biol., 73, 1079-1086.
Organisms: Oryctolagus cuniculus, Xenopus laevis
Protein: expression in Escherichia coli [Oryctolagus cuniculus, Xenopus laevis]
Activators (+): GTP [Oryctolagus cuniculus]
Inhibitors (-): GTPgammaS [Xenopus laevis]
Molecular weight: 50000 Da (SDS-PAGE) [Oryctolagus cuniculus]; 58000 Da (SDS-PAGE) [Xenopus laevis]
Application: medicine (termination of ribosome-dependent protein synthesis) [Oryctolagus cuniculus]

Luchin, S.; Putzer, H.; Hershey, J.W.B.; Cenatiempo, Y.; Grunberg-Manago, M.; Laalami, S. In vitro study of two dominant inhibitory GTPase mutants of Escherichia coli translation initiation factor IF2 (1999), J. Biol. Chem., 274, 6074-6079.
Organisms: Escherichia coli
Protein: translation initiation factor IF2 mutants V400G and H448E, strain SL679R
Natural substrates and products: GTP + H2O -> GDP + phosphate
Inhibitors (-): GDP
KM: 0.0153 mM for GTP (V400G); 0.0247 mM for GTP (H448E); 0.03 mM for GTP (wild type)
Stability: mutants lethal to E. coli

Campuzano, S.; Modolell, J. Effects of antibiotics, N-acetylaminoacyl-tRNA and other agents on the elongation-factor Tu dependent and ribosome-dependent GTP hydrolysis promoted by 2'(3')-O-L-phenylalanyladenosine (1981), Eur. J. Biochem., 117, 27-31.
Organisms: Escherichia coli
Protein: elongations factor (EF)Tu
Natural substrates and products: GTP + H2O -> GDP + phosphate
Metals and ions: Mg2+
Activators (+): bluensomycin; gentamicin C1; gentamicin C1a; hygromycin; kanamycin A; kanamycin B; neomycin C; paromycin; sisomicin; streptomycin; tobramycin
Inhibitors (-): chloramphenicol; dihydrostreptomycin; hygromycin A; N-ethylmaleimide; neamine; neomycin B; NH4Cl (at higher concentration); ribostamycin; sparsomycin; streptogramin A; viomycin
Temperature optimum: 30 °C
Application: medicine (protein biosynthesis)

Eccleston, J.F.; Webb, M.R. Characterization of the GTPase reaction of elongation factor Tu. Determination of the stereochemical course in the presence of antibiotic X5108 (1982), J. Biol. Chem., 257, 5046-5049.
Organisms: Escherichia coli
Protein: elongations factor (EF)Tu
Natural substrates and products: GTP + H2O -> GDP + phosphate; guanosine 5'-(thio)triphosphate + H2O -> GDP + thiophosphate + 3 H+
Application: medicine (protein biosynthesis)

Reddy, P.; Miller, D.; Peterkofsky, A. Stimulation of Escherichia coli adenylate cyclase activity by elongation factor Tu, a GTP-binding protein essential for protein synthesis (1986), J. Biol. Chem., 261, 11448-11451.
Organisms: Escherichia coli
Protein: elongations factor (EF)Tu
Natural substrates and products: GTP + H2O -> GDP + phosphate
Purification: purified as a complex with GDP
Application: medicine (protein biosynthesis)

Raimo, G.; Masullo, M.; Lombardo, B.; Bocchini, V. The archaeal elongation factor 1alpha bound to GTP forms a ternary complex with eubacterial and aukaryal aminoacyl-tRNA (2000), Eur. J. Biochem., 267, 6012-6017.
Organisms: Saccharolobus solfataricus
Protein: elongation factor SsEF-1alpha
Natural substrates and products: GTP + H2O -> GDP + phosphate; guanylyl imidodiphosphate + H2O -> ?
Application: medicine

Kurzchalia, T.V.; Bommer, U.A.; Babkina, G.T.; Karpova, G.G. GTP interacts with the gamma-subunit of eukaryotic initiation factor eIF-2 (1984), FEBS Lett., 175, 313-316.
Organisms: Rattus norvegicus
Protein: eukaryotic initiaton factor eIF-2
Natural substrates and products: GTP + H2O -> GDP + phosphate
Substrates and products: GTP gamma-(p-azido)anilide + H2O -> GDP + phosphoric acid p-azidoanilin
Inhibitors (-): GDP
Source tissue: liver
Subunits: trimer (1 * 32000 + 1 * 35000 + 1 * 55000, sedimentation equilibrium centrifugation)
Molecular weight: 32000 Da (1 * 32000 + 1 * 35000 + 1 * 55000, sedimentation equilibrium centrifugation); 35000 Da (1 * 32000 + 1 * 35000 + 1 * 55000, sedimentation equilibrium centrifugation); 55000 Da (1 * 32000 + 1 * 35000 + 1 * 55000, sedimentation equilibrium centrifugation)
Application: medicine (protein biosynthesis)

Van Noort, J.M.; Kraal, B.; Sinjorgo, K.M.; Persoon, N.L.M.; Johanns, E.S.D.; Bosch, L. Methylation in vivo of elongation factor EF-Tu at lysine-56 decreases the rate of tRNA-dependent GTP hydrolysis (1986), Eur. J. Biochem., 160, 557-561.
Organisms: Escherichia coli
Protein: elongations factor (EF)Tu; strains MRE600, unmethylated enzyme, and LBE 1001, methylated enzyme
Natural substrates and products: GTP + H2O -> GDP + phosphate; guanosine 5'-(thio)triphosphate + H2O -> GDP + thiophosphate + 3 H+
Post-translational modification: side-chain modification (methylation of lysine-56, enzyme with decreased rate of tRNA-dependent GTP hydrolysis)
Application: medicine (protein biosynthesis)

Hwang, Y.W.; Miller, D.L. A mutation that alters the nucleotide specificity of elongation factor Tu, a GTP regulatory protein (1987), J. Biol. Chem., 262, 13081-13085.
Organisms: Escherichia coli, Escherichia coli HW110
Protein: and strains EF-Tu (wt) and EF-Tu (138N); elongations factor (EF)Tu [Escherichia coli]; and strains EF-Tu (wt) and EF-Tu (138N) [Escherichia coli HW110]
Natural substrates and products: GDP + H2O -> ? [Escherichia coli, Escherichia coli HW110]; GTP + H2O -> GDP + phosphate [Escherichia coli, Escherichia coli HW110]; ITP + H2O -> IDP + phosphate [Escherichia coli, Escherichia coli HW110]; XDP + H2O -> XMP + phosphate [Escherichia coli, Escherichia coli HW110]; XTP + H2O -> XDP + phosphate [Escherichia coli, Escherichia coli HW110]
Substrates and products: aurodox + H2O -> ? [Escherichia coli]
Variants: D138N (mutant with decreased affinity for GDP and increased affinity for XDP) [Escherichia coli]
Molecular weight: 43000 Da [Escherichia coli]
Stability: EF-Tu(138N) not functional in vivo [Escherichia coli]
Application: medicine (polypeptide chain synthesis) [Escherichia coli]

Nilsson, L.; Nygard, O. Structural and functional studies of the interaction of the eukaryotic elongation factor EF-2 with GTP and ribosomes (1988), Eur. J. Biochem., 171, 293-299.
Organisms: Rattus norvegicus
Protein: eukaryotic elongation factor EF-2
Natural substrates and products: GDP + H2O -> ?; GTP + H2O -> GDP + phosphate
Source tissue: liver
Post-translational modification: proteolytic modification (trypsin degradation, four fragmentation products: 1 * 82000 + 1 * 48000 + 1 * 33000-34000 + 1 * 10000, SDS-PAGE)
Molecular weight: 95000 Da (gel filtration)

Ohta, K.; Toriyama, M.; Miyazaki, M.; Murofushi, H.; Hosoda, S.; Endo, S.; Sakai, H. The mitotic apparatus-associated 51-kDa protein from sea urchin eggs is a GTP-binding protein and is immunologically related to yeast polypeptide elongation factor 1alpha (1990), J. Biol. Chem., 265, 3240-3247.
Organisms: Hemicentrotus pulcherrimus, Pseudocentrotus depressus
Natural substrates and products: GDP + H2O -> ? [Hemicentrotus pulcherrimus, Pseudocentrotus depressus]; GTP + H2O -> GDP + phosphate [Hemicentrotus pulcherrimus, Pseudocentrotus depressus]; guanylyl imidodiphosphate + H2O -> ? [Hemicentrotus pulcherrimus, Pseudocentrotus depressus]; ITP + H2O -> IDP + phosphate [Hemicentrotus pulcherrimus, Pseudocentrotus depressus]
Substrates and products: 8-azido-GTP + H2O -> 8-azido-GDP + phosphate [Hemicentrotus pulcherrimus, Pseudocentrotus depressus]
Post-translational modification: proteolytic modification (chymotrypsin degradation) [Hemicentrotus pulcherrimus, Pseudocentrotus depressus]
Molecular weight: 51000 Da (gel filtration) [Hemicentrotus pulcherrimus, Pseudocentrotus depressus]
Temperature optimum: 25 °C [Hemicentrotus pulcherrimus, Pseudocentrotus depressus]

Voigt, J.; Nagel, K. Isolation and characterization of an inhibitor of ribosome-dependent GTP hydrolysis by elongation factor X g (1990), Eur. J. Biochem., 194, 579-585.
Organisms: Escherichia coli, Escherichia coli B / ATCC 11303
Protein: elongation facor G ((EF)G) [Escherichia coli, Escherichia coli B / ATCC 11303]
Natural substrates and products: GTP + H2O -> GDP + phosphate [Escherichia coli, Escherichia coli B / ATCC 11303]
Inhibitors (-): EF-G GTPase inhibitor [Escherichia coli]
Application: medicine (polypeptide chain synthesis) [Escherichia coli]

Nagel, K.; Voigt, J. An inhibitor of elongation factor G (EF-G) GTPase present in the ribosome wash of Escherichia coli: a complex of initiation factors IF1 and IF3? (1992), Biochim. Biophys. Acta, 1129, 145-148.
Organisms: Escherichia coli, Escherichia coli B / ATCC 11303
Protein: elongation facor G ((EF)G) [Escherichia coli, Escherichia coli B / ATCC 11303]
Natural substrates and products: GTP + H2O -> GDP + phosphate [Escherichia coli, Escherichia coli B / ATCC 11303]
Activators (+): ribosomal subunits [Escherichia coli]
Inhibitors (-): EF-G GTPase inhibitor [Escherichia coli]; translation initiation factor IF1 [Escherichia coli]; translation initiation factor IF3 (inhibition could be overcome by increasing concentrations of divalent cations) [Escherichia coli]

Harmark, K.; Anborgh, P.H.; Merola, M.; Clark, B.F.C.; Parmeggiani, A. Substitution of aspartic acid-80, a residue involved in coordination of Magnesium, weakens the GTP binding and strongly enhances the GTPase of the G domain of elongations factor Tu (1992), Biochemistry, 31, 7367-7372.
Organisms: Escherichia coli, Escherichia coli N4830
Protein: elongation factor EF-Tu (wt) and EF-Tu (D80N) [Escherichia coli, Escherichia coli N4830]
Natural substrates and products: GDP + H2O -> ? [Escherichia coli, Escherichia coli N4830]; GTP + H2O -> GDP + phosphate [Escherichia coli, Escherichia coli N4830]
Metals and ions: K+ [Escherichia coli]; Li+ [Escherichia coli]; Mg2+ [Escherichia coli]; Mn2+ [Escherichia coli]; Na+ [Escherichia coli]
Activators (+): kirromycin [Escherichia coli]; NH4+ [Escherichia coli]; ribosomal subunits [Escherichia coli]
Inhibitors (-): EDTA [Escherichia coli]
KM: 0.0008 mM for GTP (wild type) [Escherichia coli]; 0.016 mM for GTP (D80N) [Escherichia coli]
Variants: D80N (mutant with decreased affinity for GTP and increased GTPase activity) [Escherichia coli]
Organic solvents: Glycerol [Escherichia coli]

Mesters, J.R.; Potapov, A.P.; de Graaf, J.M.; Kraal, B. Synergism betweeen the GTPase activities of EF-Tu.GTP and EF-G.GTP on empty ribosomes. Elongation factors as stimulators of the ribosomal oscillation between two conformations (1994), J. Mol. Biol., 242, 644-654.
Organisms: Escherichia coli, Escherichia coli MRE 600
Protein: EF-Tu and EF-G [Escherichia coli, Escherichia coli MRE 600]
Natural substrates and products: GTP + H2O -> GDP + phosphate [Escherichia coli, Escherichia coli MRE 600]
Activators (+): streptomycin (only EF-G) [Escherichia coli]
Inhibitors (-): pulvomycin [Escherichia coli]; tetracyclin [Escherichia coli]
Application: medicine (protein biosynthesis) [Escherichia coli]

Masullp, M.; De Vendittis, E.; Bocchini, V. Archaebacterial elongation factor 1 alpha carries the catalytic site for GTP hydrolysis (1994), J. Biol. Chem., 269, 20376-20379.
Organisms: Saccharolobus solfataricus
Protein: strain ATCC 49255, elongation factor aEF-1alpha
Substrates and products: GTP + H2O -> GDP + phosphate
Metals and ions: Ba2+; Mg2+; Mn2+; Na+
Inhibitors (-): GDP; ITP
KM: 0.002-0.009 mM for GTP (depending on NaCl-concentration and temperature)
pH optimum: 5.5-10.5
Temperature optimum: 87 °C
Temperature range: 60-93 °C
Application: medicine (polypeptide chain synthesis)

Peters, H.I.; Chang, Y.W.E.; Traugh, J.A. Phosphorylation of elongation factor 1 (EF-1) by protein kinase C stimulates GDP/GTP-exchange activity (1995), Eur. J. Biochem., 234, 550-556.
Organisms: Oryctolagus cuniculus
Protein: elongation factor EF-1
Natural substrates and products: GTP + H2O -> GDP + phosphate
Source tissue: reticulocyte
Post-translational modification: side-chain modification (phosphorylation of alpha, beta and gamma subunits of EF-1, phosphorylated EF-1 with increased GDP/GTP-exchange activity)
Subunits: tetramer (1 * 50000 + 1 * 30000 + 1 * 52000 + 1 * 40000)
Molecular weight: 30000 Da (1 * 50000 + 1 * 30000 + 1 * 52000 + 1 * 40000); 40000 Da (1 * 50000 + 1 * 30000 + 1 * 52000 + 1 * 40000); 50000 Da (1 * 50000 + 1 * 30000 + 1 * 52000 + 1 * 40000); 52000 Da (1 * 50000 + 1 * 30000 + 1 * 52000 + 1 * 40000)

Rodnina, M.V.; Wintermeyer, W. GTP consumption of elongation factor Tu during translation of heteropolymeric mRNAs (1995), Proc. Natl. Acad. Sci. USA, 92, 1945-1949.
Organisms: Escherichia coli, Escherichia coli MRE 600
Protein: EF-Tu and EF-G; elongations factor (EF)Tu [Escherichia coli]; EF-Tu and EF-G [Escherichia coli MRE 600]
Natural substrates and products: GTP + H2O -> GDP + phosphate [Escherichia coli, Escherichia coli MRE 600]
Application: medicine (protein biosynthesis) [Escherichia coli]

Rodnina, M.V.; Savelsbergh, A.; Katunin, V.I.; Wintermeyer, W. Hydrolysis of GTP by elongation factor G drives tRNA movement on the ribosome (1997), Nature, 385, 37-41.
Organisms: Escherichia coli, Escherichia coli B / ATCC 11303
Protein: elongation facor G ((EF)G) [Escherichia coli, Escherichia coli B / ATCC 11303]
Natural substrates and products: GTP + H2O -> GDP + phosphate [Escherichia coli, Escherichia coli B / ATCC 11303]
Inhibitors (-): GDP [Escherichia coli]; GDP gamma-S [Escherichia coli]; guanyl-5'yl-imidodiphosphate [Escherichia coli]; P3-1-(2-nitro)phenylethylguanosine 5'-O-triphosphate [Escherichia coli]
Application: medicine (protein biosynthesis) [Escherichia coli]

Mukhopadhyay, S.; Shankar, S.; Walden, W.; Chakrabarty, A.M. Complex formation of the elongation factor Tu from Pseudomonas aeruginosa with nucleoside diphosphate kinase modulates ribosomal GTP synthesis and peptide chain elongation (1997), J. Biol. Chem., 272, 17815-17820.
Organisms: Pseudomonas aeruginosa, Pseudomonas aeruginosa 8830
Protein: elongation factor EF-Tu [Pseudomonas aeruginosa, Pseudomonas aeruginosa 8830]
Natural substrates and products: GDP + H2O -> ? [Pseudomonas aeruginosa, Pseudomonas aeruginosa 8830]; GTP + H2O -> GDP + phosphate [Pseudomonas aeruginosa, Pseudomonas aeruginosa 8830]
Inhibitors (-): Anti-EF-Tu antibody [Pseudomonas aeruginosa]; Anti-Ndk antibody [Pseudomonas aeruginosa]
Molecular weight: 45000 Da (SDS-PAGE) [Pseudomonas aeruginosa]
Application: medicine (protein biosynthesis) [Pseudomonas aeruginosa]

Krab, I.M.; Parmeggiani, A. EF-Tu, a GTPase odyssey (1998), Biochim. Biophys. Acta, 1443, 1-22.
Organisms: Escherichia coli, Planobispora rosea, Pseudomonas fluorescens, Salmonella enterica subsp. enterica serovar Typhimurium, Streptomyces coelicolor, Streptomyces collinus, Streptomyces lividans, Streptomyces ramocissimus, Thermus aquaticus, Thermus thermophilus
Protein: elongations factor (EF)Tu [Escherichia coli]; elongation factor (EF)Tu [Planobispora rosea, Pseudomonas fluorescens, Salmonella enterica subsp. enterica serovar Typhimurium, Streptomyces coelicolor, Streptomyces collinus, Streptomyces lividans, Streptomyces ramocissimus, Thermus aquaticus, Thermus thermophilus]
Natural substrates and products: GDP + H2O -> ? [Salmonella enterica subsp. enterica serovar Typhimurium, Thermus aquaticus, Thermus thermophilus, Escherichia coli]; GTP + H2O -> GDP + phosphate [Salmonella enterica subsp. enterica serovar Typhimurium, Thermus aquaticus, Thermus thermophilus, Escherichia coli]
Activators (+): kirromycin [Salmonella enterica subsp. enterica serovar Typhimurium, Thermus aquaticus, Thermus thermophilus, Escherichia coli]; ribosomal subunits [Escherichia coli, Pseudomonas fluorescens]
Inhibitors (-): enacylotoxin IIa [Escherichia coli, Salmonella enterica subsp. enterica serovar Typhimurium, Thermus aquaticus, Thermus thermophilus]; ppGpp [Escherichia coli, Salmonella enterica subsp. enterica serovar Typhimurium, Thermus aquaticus, Thermus thermophilus]
Post-translational modification: proteolytic modification (trypsin degradation) [Salmonella enterica subsp. enterica serovar Typhimurium, Thermus aquaticus, Thermus thermophilus, Escherichia coli]; side-chain modification (acetylation and methylation) [Salmonella enterica subsp. enterica serovar Typhimurium, Thermus aquaticus, Thermus thermophilus, Escherichia coli]
Application: medicine (chaperon-activity) [Salmonella enterica subsp. enterica serovar Typhimurium, Thermus aquaticus, Thermus thermophilus, Escherichia coli]; medicine (protein biosynthesis) [Salmonella enterica subsp. enterica serovar Typhimurium, Thermus aquaticus, Thermus thermophilus, Escherichia coli]

Garofalo, C.; Trinko, R.; Kramer, G.; Appling, D.R.; Hardesty, B. Purification and characterization of yeast mitochondrial initiation factor 2 (2003), Arch. Biochem. Biophys., 413, 243-252.
Organisms: Saccharomyces cerevisiae
Substrates and products: the enzyme exhibits significant binding activity with the nonformylated Met-tRNAf(Met)
Cloning: His-tagged version of ymIF2 lacking its predicted mitochondrial presequence is expressed in Escherichia coli
Names used: initiation factor 2; ymIF2

Mohr, D.; Wintermeyer, W.; Rodnina, M.V. GTPase activation of elongation factors Tu and G on the ribosome (2002), Biochemistry, 41, 12520-12528.
Organisms: Escherichia coli
Substrates and products: GTP + H2O -> GDP + phosphate (elongation factor Tu)
Activators (+): ribosome (stimulates GTPase activity of elongation factor Tu. The factor binding site is loacetd on the 50S ribosomal subunit and comprises proteins L7/12, L10, L11, the l11-binding region of 23 rRNA, and the sarcin-ricin loop of 23S rRNA. L7/12 stimulates the GTPase activity of elongation factor G by inducing the catalytically active conformation of the G domain); ribosome (stimulates GTPase activity of elongation factor Tu. The factor binding site is loacetd on the 50S ribosomal subunit and comprises proteins L7/12, L10, L11, the l11-binding region of 23 rRNA, and the sarcin-ricin loop of 23S rRNA. L7/12 stimulates the GTPase activity of elongation factor Tu by inducing the catalytically active conformation of the G domain)
Names used: elongation factor G; elongation factor Tu

Masullo, M.; Cantiello, P.; de Paola, B.; Catanzano, F.; Arcari, P.; Bocchini, V. G13A substitution affects the biochemical and physical properties of the elongation factor 1 alpha. A reduced intrinsic GTPase activity is partially restored by kirromycin (2002), Biochemistry, 41, 628-633.
Organisms: Saccharolobus solfataricus
Substrates and products: GTP + H2O -> GDP + phosphate
Activators (+): kirromycin (enhances activity of mutant enzyme G13A (maximal stimulation at 0.04 mM), does not stimulate intrinsic GTPase of SsEF-1alpha triggered by 3.6 M NaCl)
Inhibitors (-): GDP
Ki: 0.0008 mM for GDP (60°C, wild-type enzyme); 0.0042 mM for GDP (60°C, mutant enzyme G13A)
KM: 0.0027 mM for GTP (60°C, wild-type enzyme); 0.0046 mM for GTP (60°C, mutant enzyme G13A)
kcat: 0.00167 s-1 for GTP (60°C, mutant enzyme G13A); 0.013 s-1 for GTP (60°C, wild-type enzyme)
Variants: G13A (compared to wild-type enzyme the mutant shows a reduced rate of Phe polymerization and a reduced intrinsic GTPase activity that is stimulated by high concentrations of NaCl. Mutant enzyme shows an increased affinity for GTP and GDP. The temperature inducing a 50% denaturation of the mutant enzyme is 5°C lower than that of the wild-type enzyme)
Temperature optimum: 80 °C (mutant G13A); 90 °C (wild-type enzyme)
Temperature range: 70-95 °C (70°C: about 60% of maximal activity, 95°C: about 90% of maximal activity, wild-type enzyme); 70-86 °C (about 60% of maximal activity at 70°C and at 86°C, mutant enzyme G13A)
Thermal stability: 87 °C (half-denaturation of mutant enzyme G13A); 91 °C (10 min, 50% inactivation of GDP binding ability, mutant enzyme G13A); 92 °C (half-denaturation of wild-type enzyme); 94 °C (10 min, 50% inactivation of GDP binding ability, wild-type enzyme)
Names used: elongation factor 1alpha; SsEF-1alpha

Hunter, S.E.; Spremulli, L.L. Mutagenesis of glutamine 290 in Escherichia coli and mitochondrial elongation factor Tu affects interactions with mitochondrial aminoacyl-tRNAs and GTPase activity (2004), Biochemistry, 43, 6917-6927.
Organisms: Escherichia coli
Substrates and products: GTP + H2O -> GDP + phosphate
Variants: Q290L (3-5fold more active in polymerization than wild-type Escherichia coli EF-Tu, 10fold increase in GTPase activity compared to wild-type enzyme)
Cloning: mutant enzyme Q290L, expression in Escherichia coli
Names used: EF-Tu; elongation factor Tu

Vitagliano, L.; Masullo, M.; Sica, F.; Zagari, A.; Bocchini, V. The crystal structure of Sulfolobus solfataricus elongation factor 1alpha in complex with GDP reveals novel features in nucleotide binding and exchange (2001), EMBO J., 20, 5305-5311.
Organisms: Saccharolobus solfataricus
Crystal structure: elongation factor 1alpha in complex with GDP, structure at 1.8 A resolution
Names used: elongation factor 1alpha

Antoun, A.; Pavlov, M.Y.; Andersson, K.; Tenson, T.; Ehrenberg, M. The roles of initiation factor 2 and guanosine triphosphate in initiation of protein synthesis (2003), EMBO J., 22, 5593-5601.
Organisms: Escherichia coli
Natural substrates and products: GTP + H2O -> GDP + phosphate (IF2 in complex with GTP, but not GDP promotes fast association of ribosomal subunits during initiation. IF2 promotes fast formation of the first peptide bond in the presence of GTP, but not GDP. GTP form of IF2 accelerates formation of the 70S ribosome from subunits and GTP hydrolysis accelerates release of IF2 from the 70S ribosome)
Names used: IF2; initiation factor 2

Kolesnikov, A.; Gudkov, A. Elongation factor G with effector loop from elongation factor Tu is inactive in translocation (2002), FEBS Lett., 514, 67-69.
Organisms: Thermus aquaticus, Thermus thermophilus
Substrates and products: GTP + H2O -> GDP + phosphate (mutant of elongation factor G containing the effector loop from Thermus aquaticus EF-Tu has markedly decreased GTPase activity and does not catalyze translocation. The loops are not functionally interchangeable since the factors interact with different states of the ribosome) [Thermus aquaticus, Thermus thermophilus]
Variants: mutant of elongation factor G containing the effector loop from Thermus aquaticus EF-Tu has markedly decreased GTPase activity and does not catalyze translocation. The loops are not functionally interchangeable since the factors interact with different states of the ribosome [Thermus aquaticus, Thermus thermophilus]
Names used: EF-G [Thermus thermophilus]; elongation factor G [Thermus thermophilus]; elongation factor Tu [Thermus aquaticus]

Knudsen, C.; Wieden, H.J.; Rodnina, M.V. The importance of structural transitions of the switch II region for the functions of elongation factor Tu on the ribosome (2001), J. Biol. Chem., 276, 22183-22190.
Organisms: Escherichia coli
Substrates and products: GTP + H2O -> GDP + phosphate
Variants: G83A (mutation slows down the association of the ternary complex EF-Tu/GTP/aminoacyltRNA with the ribosome and abolishes the ribosome-induced GTPase activity of EF-Tu); G83A/G94A (mutation slows down the association of the ternary complex EF-Tu/GTP/aminoacyltRNA with the ribosome and abolishes the ribosome-induced GTPase activity of EF-Tu); G94A (mutation strongly impairs the conformational change of EF-Tu from the GTP-bound to the GDP-bound form and decelerates the dissociation of EF-Tu/GDP from the ribosome)
Names used: EF-Tu; elongation factor Tu

Laursen, B.S.; Siwanowicz, I.; Larigauderie, G.; Hedegaard, J.; Ito, K.; Nakamura, Y.; Kenney, J.M.; Mortensen, K.K.; Sperling-Petersen, H.U. Characterization of mutations in the GTP-binding domain of IF2 resulting in cold-sensitive growth of Escherichia coli (2003), J. Mol. Biol., 326, 543-551.
Organisms: Escherichia coli
Natural substrates and products: GTP + H2O -> GDP + phosphate (importance of GTP hydrolysis in translation initiation for optimal cell growth)
Substrates and products: GTP + H2O -> GDP + phosphate
Variants: A421(insGly)G422 (mutation causes cold-sensitivity in the organism. No GTPase activity below 10°C and reduced activity at all temperatures up to 45°C, as compared to wild-type enzyme); D409E (mutation causes cold-sensitivity in the organism. No GTPase activity below 10°C and reduced activity at all temperatures up to 45°C, as compared to wild-type enzyme)

Daviter, T.; Wieden, H.J.; Rodnina, M.V. Essential role of histidine 84 in elongation factor Tu for the chemical step of GTP hydrolysis on the ribosome (2003), J. Mol. Biol., 332, 689-699.
Organisms: Escherichia coli
Substrates and products: GTP + H2O -> GDP + phosphate (the catalytic role of His84 in elongation factor Tu is to stabilize the transition state of GTP hydrolysis by hydrogen bonding to the attacking water molecule or, possibly, the gamma-phosphate group of GTP)
Variants: H84A (reduces the rate constant of GTP hydrolysis more than 1000000fold, the preceding steps of ternary complex binding to the ribosome, codon recognition and the GTPase activation step are affected only slightly. The catalytic role of His84 in elongation factor Tu is to stabilize the transition state of GTP hydrolysis by hydrogen bonding to the attacking water molecule or, possibly, the gamma-phosphate group of GTP)
Names used: EF-Tu; elongation factor Tu

Terasaki, M.; Suzuki, T.; Hanada, T.; Watanabe, K. Functional compatibility of elongation factors between mammalian mitochondrial and bacterial ribosomes: characterization of GTPase activity and translation elongation by hybrid ribosomes bearing heterologous L7/12 proteins (2004), J. Mol. Biol., 336, 331-342.
Organisms: Escherichia coli
Protein: elongation factor G; elongation factor Tu
Substrates and products: GTP + H2O -> GDP + phosphate (elongation factor G); GTP + H2O -> GDP + phosphate (elongation factor Tu)
Activators (+): L7/12 (functional compatibility between elongation factor G and the L7/12 protein in the ribosome governs its translational specificity); L7/12 (the C-terminal domian of L7/12 is responsible for EF-Tu function. Functional compatibility between elongation factor Tu and the L7/12 protein in the ribosome governs its translational specificity)
Names used: EF-G; EF-Tu; elongation factor G; elongation factor Tu

Zavialov, A.V.; Mora, L.; Buckingham, R.H.; Ehrenberg, M. Release of peptide promoted by the GGQ motif of class 1 release factors regulates the GTPase activity of RF3 (2002), Mol. Cell, 10, 789-798.
Organisms: Escherichia coli
Natural substrates and products: GTP + H2O -> GDP + phosphate (release of peptide promoted by the GGQ motif of class 1 release factors regulates the GTPase activity of RF3. Binding of GTP to RF3 and GTP hydrolysis requires peptide chain release)
Names used: RF3